Peptidoglycan biosynthesis in Herpetosiphon aurantiacus (strain ATCC 23779 / DSM 785 / 114-95)

Class: Cell wall biogenesis

Member: D-alanine--D-alanine ligase, gene ddl (Haur_3506), UniProt A9B406, EC 6.3.2.4
  2 D-alanine + ATP = D-alanyl-D-alanine + ADP + phosphate + H(+) [RHEA:11224]
  Cofactors: Mg(2+), Mn(2+)
  Location: Cytoplasm
  Evidence for the pathway: by sequence model
Member: Glutamate racemase, gene murI (Haur_4214), UniProt A9AXC6, EC 5.1.1.3
  L-glutamate = D-glutamate [RHEA:12813]
  Evidence for the pathway: by sequence model
